Organism: Homo sapiens

Receptors in cell-cell communication lists:
PDGFRB (Platelet-derived growth factor receptor beta): listed by CellTalkDB, Cellinker (via LIANA), EMBRACE (via LIANA), LIANA consensus, LRdb, OmniPath ligrecextra, Ramilowski 2015, iTALK; literature supported; PMID 26198319, 32196115, 11331882, 16189514

Ligand: PDAP1
Protein name: 28 kDa heat- and acid-stable phosphoprotein